MNXR186746: reaction in the MetaNetX namespace

Reaction: CO2 (MNXM13) + Heme (MNXM78362) + 2 H2O (WATER) = H(+) (MNXM1) + H2O2 (MNXM732620) + harderoheme III (MNXM746731)
Mass and charge balanced.
Compounds:
- CO2 (MNXM13; chebi:16526), CO2, charge 0, SMILES O=C=O
- Heme (MNXM78362; seedM:cpd00028), C34H30FeN4O4, charge -2, SMILES C=CC1=C(C)C2=N/C1=C\C1=C(C)C(CCC(=O)[O-])=C3/C=C4\N=C(/C=C5/C(C)=C(C=C)/C(=C/2)N5[Fe]N13)C(C)=C4CCC(=O)[O-]
- H2O (WATER; mnx:WATER), H2O, charge 0, SMILES [H]O[H]
- H(+) (MNXM1; mnx:PROTON), H, charge 1, SMILES [H+]
- H2O2 (MNXM732620; chebi:16240), H2O2, charge 0, SMILES [H]OO[H]
- harderoheme III (MNXM746731; chebi:142463), C35H31FeN4O6, charge -3, SMILES C=CC1=C2C=C3C(C)=C(CCC(=O)[O-])C4=[N+]3[Fe-2]35N6C(=C4)C(C)=C(CCC(=O)[O-])C6=CC4=[N+]3C(=CC(=C1C)N25)C(C)=C4CCC(=O)[O-]

The same reaction in each source database:
- ModelSEED rxn46211: H2O2 + H+ + harderoheme III = 2 H2O + CO2 + Heme
